MMEL1-AS1 (Homo sapiens): relations recorded in Comparative Toxicogenomics Database
This database curates links between chemicals and genes. Its gene-to-gene pairs are inferred by rule, often only because both genes are linked to the same chemical, so the cited papers may not show a direct effect.

MMEL1-AS1 controls expression of MMEL1 [PMID 33656867].
MMEL1-AS1 is affected by hydroxyl.